# SDCBP
Organism: Homo sapiens
Identifier: O00560
Protein name: Syntenin-1

Regulation collected from pathway and interaction resources:
SRC (Proto-oncogene tyrosine-protein kinase Src) acts on SDCBP [Adhesome, PhosphoSite, REACH, RLIMS-P, Sparser, iPTMnet; PMID 18832467, 22349701, 33732417, 27578500, 29109268]
ULK1 (Serine/threonine-protein kinase ULK1) acts on SDCBP [HPRD, Lit-BM-17, PhosphoPoint, PhosphoSite, iPTMnet; PMID 15014045, 21949238]
AURKA (Aurora kinase A) acts on SDCBP [PhosphoSite; PMID 32572158]
EPHB2 (Ephrin type-B receptor 2) acts on SDCBP [HPRD, PhosphoPoint; PMID 9883737]
Signalling regulators without a cited paper, each acts on SDCBP: EPHA7 [PhosphoPoint]
FOXP3 (Forkhead box protein P3) regulates transcription of SDCBP [HTRIdb; PMID 20554955]
hsa-miR-1273 targets the mRNA of SDCBP [miRTarBase; PMID 32901857]
hsa-miR-155-5p targets the mRNA of SDCBP [miRTarBase; PMID 24604078]
Phosphorylation at Tyr4 by SRC [PhosphoSite, REACH, RLIMS-P, Sparser; PMID 22349701, 27578500]
Phosphorylation at Ser6 by ULK1 [PhosphoSite]
Phosphorylation at Tyr46 by SRC [PhosphoSite, Sparser; PMID 29109268]
Phosphorylation at Ser60 by ULK1 [PhosphoSite]
Phosphorylation at Ser131 by AURKA [PhosphoSite]
Phosphorylation at Thr200 by AURKA [PhosphoSite]
Binding partners, no direction known: ANP32B [HuRI, IntAct; PMID 25416956, 32296183]; CBR3 [HINT, HuRI, IntAct; PMID 25910212, 31515488, 32296183]; CD6 [HPRD, SPIKE; PMID 16034076]; CDA [HuRI, IntAct; PMID 25416956, 32296183]; CDC34 [HuRI, IntAct; PMID 25416956, 32296183]; CDCP1 [HuRI, IntAct; PMID 25416956, 32296183]; CEP55 [HuRI, IntAct; PMID 25416956, 32296183]; CLK3 [HuRI, IntAct; PMID 25416956, 32296183]; CRYAA [HuRI, IntAct; PMID 25416956, 31515488, 32296183]; CT45A3 [HuRI, IntAct; PMID 25416956, 32296183]; CUTC [HuRI, IntAct; PMID 25416956, 32296183]; DCTD [HuRI, IntAct; PMID 25416956, 32296183]; DMC1 [HINT, IntAct; PMID 25910212, 25416956, 31515488]; DRAP1 [HuRI, IntAct; PMID 27107012, 32296183]; EIF1AD [HuRI, IntAct; PMID 25416956, 32296183]; EIF5A2 [HuRI, IntAct; PMID 25416956, 32296183]; FAM9B [HuRI, IntAct; PMID 25416956, 32296183]; FTL [HINT, HuRI, IntAct; PMID 33961781, 25416956, 32296183]; FZD7 [HINT, IntAct; PMID 18256285]; GRIA1 [CA1, Cui2007, HPRD, Wang; PMID 11891216]; GRIK1 [CA1, Cui2007, HPRD, Lit-BM-17, Wang; PMID 11891216, 12597860]; GRIK2 [HINT, HPRD, Lit-BM-17; PMID 11891216, 12597860]; GRM7 [CA1, Cui2007, Wang; PMID 11891216]; HMGB3 [HuRI, IntAct; PMID 25416956, 31515488, 32296183]; HNRNPC [HuRI, IntAct; PMID 25416956, 32296183]; HOXA1 [HuRI, IntAct; PMID 25416956, 32296183]; HPRT1 [HuRI, IntAct; PMID 25416956, 31515488, 32296183]; HSBP1 [HuRI, IntAct; PMID 25416956, 32296183]; IL5RA [ELM, HINT, HPRD, LMPID, Lit-BM-17, NetPath; PMID 11498591, 12842047]; INO80E [HuRI, IntAct; PMID 25416956, 32296183]
Binding partners, no direction known: KCTD1 [HuRI, IntAct; PMID 25416956, 32296183]; KCTD6 [HuRI, IntAct; PMID 25416956, 32296183]; KCTD9 [HuRI, IntAct; PMID 25416956, 32296183]; KHDRBS2 [HuRI, IntAct; PMID 25416956, 32296183]; KLHL12 [HuRI, IntAct; PMID 25416956, 27107012, 32296183]; KRTAP5-9 [HuRI, IntAct; PMID 25416956, 32296183]; LDOC1 [HuRI, IntAct; PMID 25416956, 32296183]; LGALS2 [HuRI, IntAct; PMID 25416956, 32296183]; LSM6 [HuRI, IntAct; PMID 25416956, 32296183]; LZTFL1 [HuRI, IntAct; PMID 25416956, 32296183]; MAPRE3 [HuRI, IntAct; PMID 25416956, 32296183]; MRFAP1L1 [HuRI, IntAct; PMID 25416956, 32296183]; NADK [HuRI, IntAct; PMID 25416956, 31515488, 32296183]; NECTIN1 [IntAct, Lit-BM-17; PMID 26787460]; NF2 [Adhesome, CA1, Cui2007, HPRD, Lit-BM-17, Wang; PMID 11432873, 11891216]; NKAPD1 [HuRI, IntAct; PMID 25416956, 32296183]; PDCD6IP [ELM, Lit-BM-17; PMID 22660413]; PDE4DIP [HuRI, IntAct; PMID 25416956, 31515488, 32296183]; PNMA1 [HuRI, IntAct; PMID 25416956, 27107012, 32296183]; PNMA2 [HuRI, IntAct; PMID 25416956, 31515488, 32296183]; PSMC6 [HuRI, IntAct; PMID 25416956, 32296183]; PSME2 [HINT, HuRI, IntAct; PMID 33961781, 32296183]; PYCR3 [HuRI, IntAct; PMID 25416956, 32296183]; RAB5A [HPRD, Lit-BM-17; PMID 15014045]; RNH1 [HuRI, IntAct; PMID 25416956, 29892012, 31515488, 32296183]; ROPN1 [HuRI, IntAct; PMID 25416956, 32296183]; RPL22 [HuRI, IntAct; PMID 27107012, 32296183]; SDC1 [CA1, Cui2007, HPRD, LMPID, Wang; PMID 10770943, 11179419, 9391086, 19228696]; SDC2 [BioGRID, HINT, HPRD, LMPID, Wang; PMID 9391086, 18256285, 22660413]; SDC4 [Adhesome, ELM, HINT, HPRD, LMPID, Wang; PMID 12241528, 9391086, 12679023, 12842047, 16533050]
Binding partners, no direction known: SDCBP [HINT, HPRD, HuRI, IntAct, NetPath; PMID 12679023, 12842047, 16533050, 22673509, 33343836, 36939673, 11498591, 32296183]; SEPTIN3 [HuRI, IntAct; PMID 25416956, 32296183]; SREK1IP1 [HuRI, IntAct; PMID 25416956, 32296183]; SRSF7 [HuRI, IntAct; PMID 25416956, 32296183]; SSNA1 [HuRI, IntAct; PMID 25416956, 32296183]; TDO2 [HuRI, IntAct; PMID 24722188, 25416956, 32296183]; TIFA [HuRI, IntAct; PMID 25416956, 27107012, 32296183]; TNFAIP8 [HuRI, IntAct; PMID 25416956, 32296183]; TRAF5 [HuRI, IntAct; PMID 25416956, 27107012, 32296183]; TRIM32 [HuRI, IntAct; PMID 25416956, 31515488, 32296183]; TRIM54 [HuRI, IntAct; PMID 25416956, 32296183]; UBE2A [HuRI, IntAct; PMID 25416956, 32296183]; WASHC3 [HuRI, IntAct; PMID 25416956, 32296183]; WASL [HuRI, IntAct; PMID 25416956, 32296183]; WDR91 [HPRD, SPIKE; PMID 16169070]; ZBTB8A [HuRI, IntAct; PMID 25416956, 32296183]; ZCCHC17 [HuRI, IntAct; PMID 25416956, 32296183]

Intercellular roles and location: adherens junction, ecm, extracellular, intracellular, intracellular intercellular related, plasma membrane, secreted, transmembrane, transmembrane predicted
NetPath pathways: Epidermal growth factor receptor (EGFR); Interleukin-5 (IL-5); T Cell Receptor (TCR)